Organism: Rattus norvegicus

Ligands in cell-cell communication lists:
- Adam12: listed by ConnectomeDB2025; inferred from the human pair; PMID 10944520
- Adam15 (Disintegrin and metalloproteinase domain-containing protein 15): listed by ConnectomeDB2025; inferred from the human pair; PMID 10944520, 9914169
- Adam17 (Disintegrin and metalloproteinase domain-containing protein 17): listed by ConnectomeDB2025; inferred from the human pair; PMID 14970227, 23888051
- Adam2 (Disintegrin and metalloproteinase domain-containing protein 2): listed by ConnectomeDB2025; inferred from the human pair; PMID 10518536, 9889149
- Adam28: listed by ConnectomeDB2025; inferred from the human pair; PMID 11724793
- Adam9: listed by ConnectomeDB2025; inferred from the human pair; PMID 10825303, 15361064
- Aggf1: listed by ConnectomeDB2025; inferred from the human pair; PMID 34551592
- Agrn (Agrin): listed by ConnectomeDB2025; inferred from the human pair; PMID 9367446
- Angpt1 (Angiopoietin-1): listed by ConnectomeDB2025; PMID 15690488, 15781448, 19379779
- Angpt2 (Angiopoietin-2): listed by ConnectomeDB2025; inferred from the human pair; PMID 16424009, 25635707
- Angptl2: listed by ConnectomeDB2025; inferred from the human pair; PMID 29074299
- Angptl4 (Angiopoietin-related protein 4): listed by ConnectomeDB2025; inferred from the human pair; PMID 20952587
- Ccn2 (CCN family member 2): listed by ConnectomeDB2025; inferred from the human pair; PMID 21771732
- Ccn3 (CCN family member 3): listed by ConnectomeDB2025; inferred from the human pair; PMID 12695522
- Ccn4 (CCN family member 4): listed by ConnectomeDB2025; inferred from the human pair; PMID 29330021
- Cd14 (Monocyte differentiation antigen CD14): listed by ConnectomeDB2025; inferred from the human pair; PMID 17274987
- Cd40lg (CD40 ligand): listed by ConnectomeDB2025; inferred from the human pair; PMID 22461623, 33571526
- Cdh1 (Cadherin-1): listed by ConnectomeDB2025; inferred from the human pair; PMID 12392763
- Chad (Chondroadherin): listed by ConnectomeDB2025; inferred from the human pair; PMID 9281592
- Clec11a (C-type lectin domain family 11 member A): listed by ConnectomeDB2025; inferred from the human pair; PMID 30632962
- Col10a1: listed by ConnectomeDB2025; inferred from the human pair; PMID 38866293
- Col11a1 (Collagen alpha-1(XI) chain): listed by ConnectomeDB2025; inferred from the human pair; PMID 36233024
- Col11a2: listed by ConnectomeDB2025; inferred from the human pair; PMID 36233024
- Col13a1: listed by ConnectomeDB2025; inferred from the human pair; PMID 33306155
- Col18a1: listed by ConnectomeDB2025; inferred from the human pair; PMID 12682293
- Col1a1 (Collagen alpha-1(I) chain): listed by ConnectomeDB2025; inferred from the human pair; PMID 10464311, 31987794
- Col1a2 (Collagen alpha-2(I) chain): listed by ConnectomeDB2025; inferred from the human pair; PMID 10464311, 31987794
- Col2a1 (Collagen alpha-1(II) chain): listed by ConnectomeDB2025; inferred from the human pair; PMID 30854241, 7520045, 9685391
- Col3a1 (Collagen alpha-1(III) chain): listed by ConnectomeDB2025; inferred from the human pair; PMID 14970208
- Col4a1: listed by ConnectomeDB2025; inferred from the human pair; PMID 10381815, 8223488
- Col4a2: listed by ConnectomeDB2025; inferred from the human pair; PMID 10381815, 12123670
- Col4a3: listed by ConnectomeDB2025; inferred from the human pair; PMID 10381815, 12682293
- Col4a4: listed by ConnectomeDB2025; inferred from the human pair; PMID 10381815, 12123670
- Col4a5: listed by ConnectomeDB2025; inferred from the human pair; PMID 10381815
- Col4a6: listed by ConnectomeDB2025; inferred from the human pair; PMID 10381815, 12123670
- Col5a1 (Collagen alpha-1(V) chain): listed by ConnectomeDB2025; inferred from the human pair; PMID 14970208
- Col8a1: listed by ConnectomeDB2025; inferred from the human pair; PMID 39732719
- Col8a2: listed by ConnectomeDB2025; inferred from the human pair; PMID 39732719
- Cspg4 (Chondroitin sulfate proteoglycan 4): listed by ConnectomeDB2025; inferred from the human pair; PMID 15181153
- Cx3cl1 (Fractalkine): listed by ConnectomeDB2025; inferred from the human pair; PMID 23125415
- Cxcl12: listed by ConnectomeDB2025; inferred from the human pair; PMID 29301984
- F13a1 (Coagulation factor XIII A chain): listed by ConnectomeDB2025; inferred from the human pair; PMID 10816592
- Fbln1: listed by ConnectomeDB2025; inferred from the human pair; PMID 2527614
- Fbn1: listed by ConnectomeDB2025; inferred from the human pair; PMID 20686071
- Fga (Fibrinogen alpha chain): listed by ConnectomeDB2025; inferred from the human pair; PMID 11011154
- Fn1 (Fibronectin): listed by ConnectomeDB2025; inferred from the human pair; PMID 18599809, 26318455, 33962943, 36812915
- Hspg2: listed by ConnectomeDB2025; inferred from the human pair; PMID 24509440, 9431988
- Icam4: listed by ConnectomeDB2025; inferred from the human pair; PMID 11435317
- Icam5 (Intercellular adhesion molecule 5): listed by ConnectomeDB2025; inferred from the human pair; PMID 23015592
- Il1b (Interleukin-1 beta): listed by ConnectomeDB2025; inferred from the human pair; PMID 29030430
- Jam2: listed by ConnectomeDB2025; inferred from the human pair; PMID 12070135
- L1cam (Neural cell adhesion molecule L1): listed by ConnectomeDB2025; inferred from the human pair; PMID 8557754, 9396761
- Lama1: listed by ConnectomeDB2025; inferred from the human pair; PMID 11278916, 16413178, 9688542
- Lama2: listed by ConnectomeDB2025; inferred from the human pair; PMID 11278916, 16413178
- Lama3: listed by ConnectomeDB2025; inferred from the human pair; PMID 12123670, 16413178, 2032285
- Lama4: listed by ConnectomeDB2025; inferred from the human pair; PMID 10585296, 12454288
- Lama5: listed by ConnectomeDB2025; inferred from the human pair; PMID 10194432, 16413178, 9624186
- Lamb1: listed by ConnectomeDB2025; inferred from the human pair; PMID 10585296, 11278916, 16413178, 9624186
- Lamb2 (Laminin subunit beta-2): listed by ConnectomeDB2025; inferred from the human pair; PMID 16413178
- Lamb3: listed by ConnectomeDB2025; inferred from the human pair; PMID 12123670, 16413178
- Lamc1: listed by ConnectomeDB2025; inferred from the human pair; PMID 10585296, 11278916, 16413178, 9624186
- Lamc2: listed by ConnectomeDB2025; inferred from the human pair; PMID 16413178, 9624186
- Lgals1 (Galectin-1): listed by ConnectomeDB2025; inferred from the human pair; PMID 14550305
- Lgals3 (Galectin-3): listed by ConnectomeDB2025; inferred from the human pair; PMID 38793619
- Lgals3bp (Galectin-3-binding protein): listed by ConnectomeDB2025; inferred from the human pair; PMID 9501082
- Lgals8 (Galectin-8): listed by ConnectomeDB2025; inferred from the human pair; PMID 10852818
- Matn1: listed by ConnectomeDB2025; inferred from the human pair; PMID 10196235
- Mdk (Midkine): listed by ConnectomeDB2025; inferred from the human pair; PMID 15466886
- Mfge8 (Lactadherin): listed by ConnectomeDB2025; PMID 27092791, 34041925
- Mia (Melanoma-derived growth regulatory protein): listed by ConnectomeDB2025; inferred from the human pair; PMID 16517605
- Nid1 (Nidogen-1 (Fragment)): listed by ConnectomeDB2025; inferred from the human pair; PMID 1527019
- Npnt: listed by ConnectomeDB2025; inferred from the human pair; PMID 11470831
- Ntn4: listed by ConnectomeDB2025; inferred from the human pair; PMID 21799154
- Pla2g2a (Phospholipase A2, membrane associated): listed by ConnectomeDB2025; inferred from the human pair; PMID 18635536, 25398877
- Plaur (Urokinase plasminogen activator surface receptor): listed by ConnectomeDB2025; inferred from the human pair; PMID 11053440
- Plg (Plasminogen): listed by ConnectomeDB2025; inferred from the human pair; PMID 15247268
- Reln (Reelin): listed by ConnectomeDB2025; inferred from the human pair; PMID 10939329
- Sema7a: listed by ConnectomeDB2025; inferred from the human pair; PMID 17377534
- Spon2 (Spondin-2): listed by ConnectomeDB2025; inferred from the human pair; PMID 16917498, 29440144
- Spp1 (Osteopontin): listed by ConnectomeDB2025; PMID 16005200, 19417209, 35414038, 39721032, 7592829
- Svep1 (Sushi, von Willebrand factor type A, EGF and pentraxin domain-containing protein 1): listed by ConnectomeDB2025; inferred from the human pair; PMID 35802072
- Tgfb1 (Transforming growth factor beta-1 proprotein): listed by ConnectomeDB2025; inferred from the human pair; PMID 12415008
- Tgfb3 (Transforming growth factor beta-3 proprotein): listed by ConnectomeDB2025; inferred from the human pair; PMID 12415008
- Tgm2 (Protein-glutamine gamma-glutamyltransferase 2): listed by ConnectomeDB2025; inferred from the human pair; PMID 10684262
- Thbs1: listed by ConnectomeDB2025; inferred from the human pair; PMID 10196234, 12909644, 14699013
- Thbs2: listed by ConnectomeDB2025; inferred from the human pair; PMID 12909644, 14699013
- Thbs4 (Thrombospondin-4): listed by ConnectomeDB2025; inferred from the human pair; PMID 32567740
- Thy1 (Thy-1 membrane glycoprotein): listed by ConnectomeDB2025; inferred from the human pair; PMID 25216363, 31672942
- Timp1 (Metalloproteinase inhibitor 1): listed by ConnectomeDB2025; inferred from the human pair; PMID 16917503
- Timp2 (Metalloproteinase inhibitor 2): listed by ConnectomeDB2025; inferred from the human pair; PMID 12887919, 16326706
- Tnc: listed by ConnectomeDB2025; inferred from the human pair; PMID 14715956, 29259017, 7693733, 9219848
- Vcam1 (Vascular cell adhesion protein 1): listed by ConnectomeDB2025; inferred from the human pair; PMID 11751331, 1689216, 9235944
- Vcan (Versican core protein (Fragments)): listed by ConnectomeDB2025; inferred from the human pair; PMID 11805102
- Vegfa (Vascular endothelial growth factor A): listed by ConnectomeDB2025; inferred from the human pair; PMID 17363377
- Vegfc (Vascular endothelial growth factor C): listed by ConnectomeDB2025; inferred from the human pair; PMID 15590642
- Vegfd (Vascular endothelial growth factor D): listed by ConnectomeDB2025; inferred from the human pair; PMID 15590642
- Vtn: listed by ConnectomeDB2025; inferred from the human pair; PMID 7559467
- Vwf (von Willebrand factor (Fragment)): listed by ConnectomeDB2025; inferred from the human pair; PMID 10816592

Receptor: Itgb1
Protein name: Integrin beta-1